Regulator: COP9 signalosome variant 1
Type: complex
Organism: Homo sapiens
Identifier: SIGNOR-C489
Members: COPS2, GPS1, COPS6, COPS5, COPS8, COPS4, COPS7A, COPS3

Targets:
- COP9 signalosome variant 1 (complex) up-regulates the activity of 26S Proteasome (complex) by binding. PMID 26497135